# PerR regulon

Organism: Bacillus subtilis 168
Source: DBTBS 4.1
Positions: relative to the transcription start

transcription induced by hydrogen peroxide, by general stress, or by entry into stationary phase under conditions of iron and manganese limitation (class III stress response); expression modulated by Ca2+; mutants lead to higher expression from all peroxide regulon promoters (mrgA, katA, hemAXCDBL, and ahpCF), but has no effect on spore resistance to alkyl hydroperoxides, heat or hydrogen peroxide

Activated targets (1):
Operon srfAA-srfAB-comS-srfAC-srfAD
  - srfAA, surfactin synthetase: SigA promoter, site TTTAAAAATTTTTATTTTTCTGTAAATAATGTTTAGTGGAAATGATTGCGG at -163:-113, Hayashi K, et al. (2005): GS FT

Repressed targets (7):
Operon ahpCF
  - ahpC, alkyl hydroperoxide reductase (small subunit): SigA promoter, site CTTGACAAAAAATATATATTAATTAATAATTCATATATAATTAGAATTATTATTGAAAGCGA at -36:+26, Herbig AF, et al. (2001): FT
  - ahpF, alkyl hydroperoxide reductase (large subunit)
- fur, transcriptional regulator for iron transport and metabolism: SigA promoter, site TTATTTATCAGTTTATAATAATTATAGTTGGAA at -61:-29, Fuangthong M, et al. (2002): FT; hemAXCDBL hemA SigA Negative 2879194..2879222 None AGAAACTATGTTATAATTATTATAAATAA Herbig AF, et al. (2001): FT; hemAXCDBL hemA SigA Negative 2879148..2879189 None TTCTATGTTAGAATGATTATAAATTAAGATTGGGTGTTGGGG Herbig AF, et al. (2001): FT; katA katA None Negative 961012..961069 None CTATTTTATAATAATTATAAAATAATATTGACTTTTTACTTAGAGATGATATTATGTT Herbig AF, et al. (2001): FT; Engelmann S, et al. (1995): NB; Bol DK & Yasbin RE (1994): RG HB PE
- mrgA, metalloregulation DNA-binding stress protein: SigA promoter, site CTAAATTATAATTATTATAATTTAGTATTGATTTTTATTTAGTATATGATATAA at -60:-7, Herbig AF, et al. (2001): FT
- perR, transcriptional regulator (Fur family): SigA promoter, site TTACACTAATTATAAACATTACAATG at -13:+13, Fuangthong M, et al. (2002): FT; SigA promoter, site TTATAAACATTACAATGTAAGAA at -4:+19, Fuangthong M, et al. (2002): FT
- ykvW: SigA promoter, site TAATGATAATTATTATCAAAAAGAAATTAAAATAATTATAATTGAAATTCT at -75:-25, Gaballa A, et al. (2002): FT
Operon yjbCD
  - yjbD: site GATACTGTTCACACTTACTTTTTTATAGTATAATACCTGTAAAGATTCCTTTTTTAGAGTAATTTCAATTTAAGAATAAA at -40:+40, Leelakriangsak M, et al. (2007): FT

Regulator gene: transcriptional regulator (Fur family)
Consensus sequence: TTATAATNATTATAA
